Guanine
Homo sapiens, Comparative Toxicogenomics Database, MeSH D006147

Guanine metabolite results in decreased activity of protein:
- POLD1, POLI, POLK, REV1 (PMID 26010525)

Guanine analog results in decreased activity of protein:
- MGMT (PMID 17880193)

Interactions in context:
- MGMT protein results in decreased methylation of Guanine (PMID 36176197)
- Guanine metabolite results in decreased activity of [POLD1 protein binds to POLD2 protein binds to POLD3 protein binds to POLD4 protein] (PMID 26010525)
- Guanine metabolite results in decreased activity of [POLD1 protein binds to POLD2 protein binds to POLD4 protein] (PMID 26010525)

Effects on cell and tissue processes:
- Guanine metabolite results in decreased DNA-templated DNA replication maintenance of fidelity (PMID 26010525)
- REV1 protein inhibits the reaction [Guanine metabolite results in decreased DNA-templated DNA replication maintenance of fidelity] (PMID 26010525)
- [[Melatonin co-treated with ortho-topolin riboside] affects guanine metabolic process] which results in decreased abundance of Guanine, in A549 Cells (PMID 38325522)
- [[Melatonin co-treated with ortho-topolin riboside] affects guanine metabolic process] which results in increased abundance of Guanine, in Lung, Cell Line, Tumor (PMID 38325522)
- [ortho-topolin riboside affects guanine metabolic process] which affects the abundance of Guanine, in Lung, Cell Line, Tumor (PMID 38325522)
- [ortho-topolin riboside affects guanine metabolic process] which results in decreased abundance of Guanine, in A549 Cells (PMID 38325522)
- [perfluorooctanoic acid affects guanine metabolic process] which results in decreased abundance of Guanine, in Neurons, Cell Line, Tumor (PMID 34029635)
- [sodium arsenite affects guanine metabolic process] which results in increased abundance of Guanine, in Hep G2 Cells (PMID 38734222)
